Harnessing the Physiological Functions of Cellular Prion Protein in the Kidneys: Applications for Treating Renal Diseases
Harnessing the Physiological Functions of Cellular Prion Protein in the Kidneys: Applications for Treating Renal Diseases. Sungtae Yoon, et al. Biomolecules. 2021 Jun;11(6):784. PMC8224798, F2

Endogenous PrPC in the kidneys plays a role in cellular signaling processes to influence renal physiology. (A) PrPC mediates a variety of downstream signaling pathways via interactions with appropriate binding partners in kidney tissues. There are numerous PrPC-signaling pathways that are characterized in neuronal cells, and some of these have been cross-validated in the kidney, while others have not. The signaling proteins and interaction mechanisms that merit further validation in renal models are shown in grayscale or dotted lines. (B) PrPC has been associated with some protective functions against ischemic injury through affecting the ERK1/2 transduction pathway and heme oxygenase-1 (HO-1). (C) PrPC exhibits ferrireductase activity to promote the uptake of transferrin- (Tf) and non-Tf-bound iron (NTBI) by the kidneys. Fe3+ ions are bound to transferrin, which can enter proximal tubular cells. PrPC ferrireductase activity produces Fe2+, which can be released into the cytoplasm through DMT1 and ZIP14.

Candidate Homo sapiens genes, from OCR of the figure and alias matching: MTOR, RHOA, MIR4516, TF
